Relations of Homo sapiens PRSS59P in Comparative Toxicogenomics Database, through Pathway Commons

PRSS59P is affected by cadmium atom [PMID 35301059].